MNXR152515: UDP-L-rhamnose:hesperetin-7-O-glucoside 2''-O-alpha-L-rhamnosyltransferase

Reaction: UDP (MNXM1102128) + neohesperidin (MNXM1371893) + H(+) (MNXM1) = UDP-beta-L-rhamnose (MNXM1104675) + (2S)-hesperetin 7-O-beta-D-glucoside (MNXM1371262)
Mass and charge balanced.
Compounds:
- UDP (MNXM1102128; chebi:58223), C9H11N2O12P2, charge -3, SMILES O=C1C=CN([C@@H]2O[C@H](COP(=O)([O-])OP(=O)([O-])[O-])[C@@H](O)[C@H]2O)C(=O)N1
- neohesperidin (MNXM1371893; chebi:59016), C28H34O15, charge 0, SMILES COC1=C(O)C=C([C@@H]2CC(=O)C3=C(O)C=C(O[C@@H]4O[C@H](CO)[C@@H](O)[C@H](O)[C@H]4O[C@@H]4O[C@@H](C)[C@H](O)[C@@H](O)[C@H]4O)C=C3O2)C=C1
- H(+) (MNXM1; mnx:PROTON), H, charge 1, SMILES [H+]
- UDP-beta-L-rhamnose (MNXM1104675; chebi:83836), C15H22N2O16P2, charge -2, SMILES C[C@@H]1O[C@H](OP(=O)([O-])OP(=O)([O-])OC[C@H]2O[C@@H](N3C=CC(=O)NC3=O)[C@H](O)[C@@H]2O)[C@H](O)[C@H](O)[C@H]1O
- (2S)-hesperetin 7-O-beta-D-glucoside (MNXM1371262; chebi:59015), C22H24O11, charge 0, SMILES COC1=C(O)C=C([C@@H]2CC(=O)C3=C(C=C(O[C@@H]4O[C@H](CO)[C@@H](O)[C@H](O)[C@H]4O)C=C3O)O2)C=C1
EC numbers: 2.4.1.236 (flavanone 7-O-glucoside 2''-O-beta-L-rhamnosyltransferase)

The same reaction in each source database:
- KEGG R08022 (UDP-L-rhamnose:hesperetin-7-O-glucoside 2''-O-alpha-L-rhamnosyltransferase): Hesperetin 7-O-glucoside + UDP-L-rhamnose <=> Neohesperidin + UDP
- SABIO-RK 11910: UDP-L-rhamnose + Hesperetin 7-O-beta-D-glucoside = UDP + Neohesperidin
